MNXR110589: R06850

Reaction: 1,4-dichlorobenzene = chlorobenzene
Not balanced or not checked.
Compounds:
- 1,4-dichlorobenzene (MNXM4219; chebi:28618), C6H4Cl2, charge 0, SMILES ClC1=CC=C(Cl)C=C1
- chlorobenzene (MNXM4523; chebi:28097), C6H5Cl, charge 0, SMILES ClC1=CC=CC=C1

The same reaction in each source database:
- KEGG R06850: 1,4-Dichlorobenzene <=> Chlorobenzene
- ModelSEED rxn07170 (R06850): p-Dichlorobenzene = Chlorobenzene
